OR13C3: pathway-derived functional interactions
Reactome functional interaction network. Organism: Homo sapiens.

OR13C3 is functionally linked, without direction, to [same complex, shared input] GNAL, GNB1, GNG13.